Proteins identified in IRBC-derived vesicles

Organism: Plasmodium falciparum 3D7
Source: Malaria Parasite Metabolic Pathways (MPMP)

Category: Physiology > Protein Export

Proteins in the map:
- PF3D7_0929400: high molecular weight rhoptry protein 2
- PF3D7_1246200: actin I
- PF3D7_0302500
- PF3D7_1471100: exported protein 2
- PF3D7_0102500: erythrocyte binding antigen-181
- PF3D7_0905400
- PF3D7_0619400: cell division cycle protein 48 homologue, putative
- PF3D7_0501300
- PF3D7_0409600: replication protein A1, large subunit
- PF3D7_0818900: PfHsp70-1
- PF3D7_1357000: elongation factor 1-alpha
- PF3D7_1116800
- PF3D7_0501600
- PF3D7_0220800
- PF3D7_0501000: Plasmodium exported protein, unknown function
- PF3D7_1462800: glyceraldehyde-3-phosphate dehydrogenase
- PF3D7_1353200: membrane associated histidine-rich protein 2
- PF3D7_1325900: conserved Plasmodium protein, unknown function
- PF3D7_0102200: ring-infected erythrocyte surface antigen
- PF3D7_0608500: proteasome subunit alpha type-2, putative
- PF3D7_1470900: proteasome subunit beta type-2, putative
- PF3D7_0108000
- PF3D7_1328100: proteasome subunit beta type-7, putative
- PF3D7_1223100: cAMP-dependent protein kinase regulatory subunit
- PF3D7_1444500: eukaryotic initiation factor 2alpha kinase 1
- PF3D7_1122800: calcium-dependent protein kinase 6
- PF3D7_0724600: protein kinase, putative
- PF3D7_0823000: serine/threonine protein kinase vps15
- PF3D7_0615500: cdc2-related protein kinase 5
- PF3D7_0718100: exported serine/threonine protein kinase
- PF3D7_0628200: eukaryotic translation initiation factor 2-alpha kinase
- PF3D7_0311400
- PF3D7_0926300: protein kinase, putative
- PF3D7_0211700: tyrosine kinase-like protein, putative
- PF3D7_0826700: receptor for activated c kinase
- PF3D7_0704500: serine/threonine protein kinase, putative
- PF3D7_1441300: serine/threonine protein kinase, putative
- PF3D7_0304600: circumsporozoite (CS) protein
- PF3D7_1121600: parasitophorous vacuole membrane antigen QF 116 exported protein 1 circumsporozoite-related antigen
- PF3D7_0930300: merozoite surface protein 1
- PF3D7_0202000
- PF3D7_0113000: glutamic acid-rich protein
- PF3D7_1035200: S-antigen
- PF3D7_1412500: actin II
- PF3D7_1335900: sporozoite surface protein 2 thrombospondin-related anonymous protein
- PF3D7_0731500
- PF3D7_0612700: 6-cysteine protein p12
- PF3D7_0708400: heat shock protein 90
- PF3D7_1133400: apical membrane antigen 1
- PF3D7_0217500: Calcium-dependent protein kinases; CDPK1
- PF3D7_0207600: serine repeat antigen 5
- PF3D7_0402300
- PF3D7_1015900: enolase
- PF3D7_0932200: profilin
- PF3D7_0503400: actin-depolymerizing factor 1
- PF3D7_1252400
- PF3D7_1228600: merozoite surface protein 9
- PF3D7_1016300: glycophorin binding protein
- PF3D7_1364100: 6-cysteine protein p92
- PF3D7_1342600: myosin A
- PF3D7_1335400: reticulocyte binding protein 2 homologue a
- PF3D7_1335300: reticulocyte binding protein 2 homologue b, ALKBH5
